MNXR152017: transketolase

Reaction: aldehydo-D-ribose 5-phosphate + D-xylulose 5-phosphate + 2 H(+) = glyceraldehyde 3-phosphate + D-sedoheptulose 7-phosphate
Mass and charge balanced.
Compounds:
- aldehydo-D-ribose 5-phosphate (MNXM1363911; chebi:58273), C5H9O8P, charge -2, SMILES O=C[C@H](O)[C@H](O)[C@H](O)COP(=O)([O-])[O-]
- D-xylulose 5-phosphate (MNXM186; chebi:57737), C5H9O8P, charge -2, SMILES O=C(CO)[C@@H](O)[C@H](O)COP(=O)([O-])[O-]
- H(+) (MNXM1; mnx:PROTON), H, charge 1, SMILES [H+]
- glyceraldehyde 3-phosphate (MNXM1372044; chebi:17138), C3H7O6P, charge 0, SMILES O=CC(O)COP(=O)(O)O
- D-sedoheptulose 7-phosphate (MNXM733314; chebi:57483), C7H13O10P, charge -2, SMILES O=C(CO)[C@@H](O)[C@H](O)[C@H](O)[C@H](O)COP(=O)([O-])[O-]
EC numbers: 2.2.1.1 (transketolase)

The same reaction in each source database:
- SABIO-RK 10513: D-Sedoheptulose 7-phosphate + Glyceraldehyde 3-phosphate = D-Ribose 5-phosphate + D-Xylulose 5-phosphate
